SND1 (SGD:S000002594)
GO-CAM causal activity model. Organism: Saccharomyces cerevisiae S288C.

Annotated activities:
- SND1 has no recorded biological process [GO_REF:0000015]
- SND1 has no recorded molecular function [GO_REF:0000015]
Other statements:
- SND1 (located in cytoplasm) [PMID 14562095]